A KEGG ortholog group

Reactions catalysed:
  Geranylgeranyl diphosphate <=> 9alpha-Copalyl diphosphate (R06312)
  9alpha-Copalyl diphosphate + H2O <=> Aphidicolan-16beta-ol + Diphosphate (R06313)
  9alpha-Copalyl diphosphate <=> Aphidicol-16-ene (R06314)
  9alpha-Copalyl diphosphate <=> Aphidicol-15-ene (R06315)

Pathways:
  Diterpenoid biosynthesis (map00904)
  Biosynthesis of secondary metabolites (map01110)

Functional classification:
  Enzymes > 4. Lyases > 4.2  Carbon-oxygen lyases > 4.2.3  Acting on phosphates > 4.2.3.42  aphidicolan-16beta-ol synthase
  Enzymes > 5. Isomerases > 5.5  Intramolecular lyases > 5.5.1  Intramolecular lyases (only sub-subclass identified to date) > 5.5.1.14  syn-copalyl-diphosphate synthase

The ortholog described above: aphidicolan-16beta-ol synthase/syn-copalyl-diphosphate synthase
KEGG ortholog K12928
Symbol: ACS
EC: 4.2.3.42, 5.5.1.14

Cross-references:
  GO: 0046567 0051498

References:
  Oikawa H et al. Cloning and functional expression of cDNA encoding aphidicolan-16 beta-ol synthase: a key enzyme responsible for formation of an unusual diterpene skeleton in biosynthesis of aphidicolin. J Am Chem Soc 123:5154-5 (2001) doi:10.1021/ja015747j
  Toyomasu T et al. Cloning of a gene cluster responsible for the biosynthesis of diterpene aphidicolin, a specific inhibitor of DNA polymerase alpha. Biosci Biotechnol Biochem 68:146-52 (2004) doi:10.1271/bbb.68.146
